Prok2
Organism: Mus musculus
Protein name: Prokineticin-2

Receptors in cell-cell communication lists:
1. Prokr2 (Prokineticin receptor 2): listed by Baccin 2020, Cain 2020, CellChatDB v2, CellTalkDB, ConnectomeDB2025, LIANA mouse consensus, NicheNet v1, OmniPath ligrecextra, Skelly 2018, Yuzwa 2016; PROK signalling; secreted signaling; inferred from the human pair; stimulation; secreted ligand; curators' verdict: not expressed; PMID 24496457, 17881008, 18417646, 12024206, 12054613, 15772293
2. Prokr1 (Prokineticin receptor 1): listed by Baccin 2020, Cain 2020, CellChatDB v2, CellTalkDB, ConnectomeDB2025, LIANA mouse consensus, NicheNet v1, Skelly 2018; PROK signalling; secreted signaling; inferred from the human pair; secreted ligand; curators' verdict: not expressed; PMID 24496457, 15772293, 30711026, 12054613
3. Agtr1a (Type-1 angiotensin II receptor A): listed by NicheNet v1; predicted
4. Avpr1a (Vasopressin V1a receptor): listed by NicheNet v1; predicted
5. Avpr1b (Vasopressin V1b receptor): listed by NicheNet v1; predicted
6. Bdkrb1 (B1 bradykinin receptor): listed by NicheNet v1; predicted
7. Bdkrb2 (B2 bradykinin receptor): listed by NicheNet v1; predicted
8. Cckar (Cholecystokinin receptor type A): listed by NicheNet v1; predicted
9. Cckbr (Gastrin/cholecystokinin type B receptor): listed by NicheNet v1; predicted
10. Ednra (Endothelin-1 receptor): listed by NicheNet v1; predicted
11. Ednrb (Endothelin receptor type B): listed by NicheNet v1; predicted
12. F2r (Proteinase-activated receptor 1): listed by NicheNet v1; predicted
13. F2rl1 (Proteinase-activated receptor 2): listed by NicheNet v1; predicted
14. F2rl2 (Proteinase-activated receptor 3): listed by NicheNet v1; predicted
15. F2rl3 (Proteinase-activated receptor 4): listed by NicheNet v1; predicted
16. Fpr2 (Formyl peptide receptor 2): listed by NicheNet v1; predicted
17. Gcgr (Glucagon receptor): listed by NicheNet v1; predicted
18. Ghsr (Growth hormone secretagogue receptor type 1): listed by NicheNet v1; predicted
19. Gnrhr (Gonadotropin-releasing hormone receptor): listed by NicheNet v1; predicted
20. Grpr (Gastrin-releasing peptide receptor): listed by NicheNet v1; predicted
21. Hcrtr1 (Orexin/Hypocretin receptor type 1): listed by NicheNet v1; predicted
22. Hcrtr2 (Orexin receptor type 2): listed by NicheNet v1; predicted
23. Hrh1 (Histamine H1 receptor): listed by NicheNet v1; predicted
24. Htr2a (5-hydroxytryptamine receptor 2A): listed by NicheNet v1; predicted
25. Htr2b (5-hydroxytryptamine receptor 2B): listed by NicheNet v1; predicted
26. Htr2c (5-hydroxytryptamine receptor 2C): listed by NicheNet v1; predicted
27. Kiss1r (KiSS-1 receptor): listed by NicheNet v1; predicted
28. Lpar1 (Lysophosphatidic acid receptor 1): listed by NicheNet v1; predicted
29. Lpar2 (Lysophosphatidic acid receptor 2): listed by NicheNet v1; predicted
30. Lpar4 (Lysophosphatidic acid receptor 4): listed by NicheNet v1; predicted
31. Mchr1 (Melanin-concentrating hormone receptor 1): listed by NicheNet v1; predicted
32. Nmbr (Neuromedin-B receptor): listed by NicheNet v1; predicted
33. Nmur1 (Neuromedin-U receptor 1): listed by NicheNet v1; predicted
34. Nmur2 (Neuromedin-U receptor 2): listed by NicheNet v1; predicted
35. Npffr1: listed by NicheNet v1; predicted
36. Npffr2 (Neuropeptide FF receptor 2): listed by NicheNet v1; predicted
37. Npsr1 (Neuropeptide S receptor): listed by NicheNet v1; predicted
38. Ntsr1 (Neurotensin receptor type 1): listed by NicheNet v1; predicted
39. Ntsr2 (Neurotensin receptor type 2): listed by NicheNet v1; predicted
40. Oxtr (Oxytocin receptor): listed by NicheNet v1; predicted
41. Qrfpr (Pyroglutamylated RF-amide peptide receptor): listed by NicheNet v1; predicted
42. Tacr1 (Substance-P receptor): listed by NicheNet v1; predicted
43. Tacr2 (Substance-K receptor): listed by NicheNet v1; predicted
44. Tacr3 (Neuromedin-K receptor): listed by NicheNet v1; predicted
45. Trhr (Thyrotropin-releasing hormone receptor): listed by NicheNet v1; predicted
46. Uts2r (Urotensin-2 receptor): listed by NicheNet v1; predicted
47. Xcr1 (Chemokine XC receptor 1): listed by NicheNet v1; predicted